MNXR176799: RXN-4210.c

Reaction: 5-dehydroavenasterol + 2 NADPH = 2 NADP(+) + isofucosterol
Not balanced or not checked.
Compounds:
- 5-dehydroavenasterol (MNXM1371933; metacycM:CPD-4126), C29H46O, charge 0, SMILES C/C=C(/CC[C@@H](C)[C@H]1CC[C@H]2C3=CC=C4C[C@@H](O)CC[C@]4(C)[C@H]3CC[C@]12C)C(C)C
- NADPH (MNXM738702; chebi:57783), C21H26N7O17P3, charge -4, SMILES NC(=O)C1=CN([C@@H]2O[C@H](COP(=O)([O-])OP(=O)([O-])OC[C@H]3O[C@@H](N4C=NC5=C4N=CN=C5N)[C@H](OP(=O)([O-])[O-])[C@@H]3O)[C@@H](O)[C@H]2O)C=CC1
- NADP(+) (MNXM5; chebi:58349), C21H25N7O17P3, charge -3, SMILES NC(=O)C1=CC=C[N+]([C@@H]2O[C@H](COP(=O)([O-])OP(=O)([O-])OC[C@H]3O[C@@H](N4C=NC5=C4N=CN=C5N)[C@H](OP(=O)([O-])[O-])[C@@H]3O)[C@@H](O)[C@H]2O)=C1
- isofucosterol (MNXM737160; chebi:28604), C29H48O, charge 0, SMILES C/C=C(/CC[C@@H](C)[C@H]1CC[C@H]2[C@@H]3CC=C4C[C@@H](O)CC[C@]4(C)[C@H]3CC[C@]12C)C(C)C
EC numbers: 1.3.1.21 (7-dehydrocholesterol reductase)

The same reaction in each source database:
- ModelSEED rxn23902 (RXN-4210.c): 2 NADPH + 5-Dehydroavenasterol = 2 NADP + delta5-Avenasterol
- ModelSEED rxn23903 (RXN-4210.r): 2 NADPH + 5-Dehydroavenasterol = 2 NADP + delta5-Avenasterol
